Increase, Fatty acid influx leads to Accumulation, Triglyceride
Key event relationship 132, AOP-Wiki
Upstream event: Increase, Fatty acid influx
Downstream event: Accumulation, Triglyceride

Taxa (evidence): human (moderate), Mus musculus (moderate)
Life stages: Adult (high), Juvenile (moderate)
Sex: Unspecific (moderate)

Part of:
- LXR activation leading to hepatic steatosis (AOP 34)
- Pregnane X Receptor (PXR) activation leads to liver steatosis (AOP 517)

Description:
Increased fatty acid influx is a main pathway broadly accepted as a mechanism for accumulation of triglycerides in cells. Chemical stressors or alteration of gene expression levels can trigger increased fatty acid influx, as well as changes to membrane permeability and membrane proteins that facilitate fatty acid transport.

Evidence collection:
This KER was identified as part of an Environmental Protection Agency effort to represent putative AOPs from peer-reviewed literature which were heretofore unrepresented in the AOP-Wiki. Support for this KER is referenced in publications cited in the originating work of Landesmann et al. (2012) and Negi et al. (2021).

Biological plausibility:
The biological plausibility linking increased fatty acid influx to accumulation of triglycerides is strong, as a main pathway conserved across taxa. Stressors can disrupt normal rates of fatty acid influx, increasing the accumulation of trigylcerides.

Empirical evidence:
In empirical studies, the link between increased fatty acid influx and accumulation of triglycerides is generally inferred. Zhou et al. (2006) link accumulation of triglycerides to increased fatty acid influx in the livers of transgenic mice with increased Pregnane X Receptor expression compared to wild-type mice.
Increased expression of genes and/or signaling molecules known to facilitate fatty acid influx, and corresponding increases in triglyceride content in cells, are correlated to show evidence that increases are due to increased influx rather than alternative pathways. Angrish et al. (2016) review genes, signaling molecules, and chemical stressors linked to increased fatty acid influx, as well as other pathways leading to accumulation of triglycerides in cells. For a review of membrane proteins facilitating fatty acid influx, see Glatz et al. (2010).
Species | Duration | Dose | Increased FA influx? | Increased triglyceride? | Summary | Citation
Lab mice (Mus musculus) | 16 hours | Wild-type versus transgenic-cd36 mice. | yes | yes | Heptatocytes from transgenic-CD36 mice showed increased fatty acid influx than null mice and measured by the fluorescent fatty acid analog BODIPY and correlated increased triglycerides. | Koonen et al. (2007)
Lab mice (Mus musculus) | 1 week, 24 hours | 100 mg/kg/day oral or in vitro 20 um efavirenz | Yes | Yes | Hepatocytes exposed to 20 um efavirenz for 24 hours had increased fatty acid influx as measured by palmitic acid uptake and correlated increased triglycerides and cholesterol to mice exposed to 100 mg/kg/day efavirenz for 1 week. | Gwag et al. (2009)

Taxonomic applicability:
Life Stage: Older individuals are more likely to manifest this adverse outcome pathway (adults > juveniles) due to accumulation of triglycerides.
Sex: Applies to both males and females.
Taxonomic: Appears to be present broadly in vertebrates, with most representative studies in mammals (humans, lab mice, lab rats).

References:
Angrish, M.M., Kaiser, J.P., McQueen, C.A., and Chorley, B.N. 2016. Tipping the balance: Hepatotoxicity and the 4 apical key events of hepatic steatosis. Toxicological Sciences 150(2): 261–268.
Glatz, J.F.C., Joost, J.F., Luiken, P., and Bonen, A. 2010. Membrane fatty acid transporters as regulators of lipid metabolism: Implications for metabolic disease. Physiological Reviews 90: 367–417.
Gwag, T., Meng, Z., Sui, Y., Helsley, R.N., Park, S.-H., Wang, S., Greenberg, R.N., and Zhou, C. 2019. Non-nucleoside reverse transcriptase inhibitor efavirenz activates PXR to induce hypercholesterolemia and hepatic steatosis Journal of Hepatology 70: 930–940.
Koonen, D.P.Y., Jacobs, R.L., Febbraio, M. Young, M.E., Soltys, C.-L.M., Ong, H., Vance, D.E., and Dyck, J.R.B. 2007. Increased hepatic CD36 expression contributes to dyslipidemia associated with diet-induced obesity. Diabetes 56: 2863-2871.
Landesmann, B., Goumenou, M., Munn, S., and Whelan, M. 2012. Description of Prototype Modes-of-Action Related to Repeated Dose Toxicity. European Commission Report EUR 25631, 49 pages. https://op.europa.eu/en/publication-detail/-/publication/d2b09726-8267-42de-8093-8c8981201d65/language-en
Negi, C.K., Bajard, L., Kohoutek, J., and Blaha, L. 2021. An adverse outcome pathway based in vitro characterization of novel flame retardants-induced hepatic steatosis. Environmental Pollution 289: 117855.
Zhou, J., Zhai, Y., Mu, Y., Gong, H., Uppal, H., Toma, D., Ren, S., Evans, R.M., and Xie, W. 2006. A Novel Pregnane X Receptor-mediated and Sterol Regulatory Element-binding Protein-independent Lipogenic Pathway. The Journal of biological chemistry 281(21): 15013–15020.